Ligand: Ciprofloxacin
Organism: Homo sapiens

Receptors in cell-cell communication lists:
ACKR3 (Atypical chemokine receptor 3): listed by MetaLinksDB; metabolite binding; score 282
ADORA1 (Adenosine receptor A1): listed by MetaLinksDB; metabolite binding; score 282
ADORA2A (Adenosine receptor A2a): listed by MetaLinksDB; metabolite binding; score 282
ADORA2B (Adenosine receptor A2b): listed by MetaLinksDB; metabolite binding; score 282
ADRA1A (Alpha-1A adrenergic receptor): listed by MetaLinksDB; metabolite binding; score 282
ADRA1B (Alpha-1B adrenergic receptor): listed by MetaLinksDB; metabolite binding; score 282
ADRA1D (Alpha-1D adrenergic receptor): listed by MetaLinksDB; metabolite binding; score 282
ADRA2A (Alpha-2A adrenergic receptor): listed by MetaLinksDB; metabolite binding; score 282
ADRA2C (Alpha-2C adrenergic receptor): listed by MetaLinksDB; metabolite binding; score 282
ADRB1 (Beta-1 adrenergic receptor): listed by MetaLinksDB; metabolite binding; score 282
ADRB2 (Beta-2 adrenergic receptor): listed by MetaLinksDB; metabolite binding; score 282
ADRB3 (Beta-3 adrenergic receptor): listed by MetaLinksDB; metabolite binding; score 282
AGTR1 (Type-1 angiotensin II receptor): listed by MetaLinksDB; metabolite binding; score 282
AGTR2 (Type-2 angiotensin II receptor): listed by MetaLinksDB; metabolite binding; score 282
APLNR (Apelin receptor): listed by MetaLinksDB; metabolite binding; score 282
AVPR1A (Vasopressin V1a receptor): listed by MetaLinksDB; metabolite binding; score 282
AVPR1B (Vasopressin V1b receptor): listed by MetaLinksDB; metabolite binding; score 282
AVPR2 (Vasopressin V2 receptor): listed by MetaLinksDB; metabolite binding; score 282
BDKRB1 (B1 bradykinin receptor): listed by MetaLinksDB; metabolite binding; score 282
BRS3 (Bombesin receptor subtype-3): listed by MetaLinksDB; metabolite binding; score 282
CCKAR (Cholecystokinin receptor type A): listed by MetaLinksDB; metabolite binding; score 282
CCKBR (Gastrin/cholecystokinin type B receptor): listed by MetaLinksDB; metabolite binding; score 282
CCR1 (C-C chemokine receptor type 1): listed by MetaLinksDB; metabolite binding; score 282
CCR3 (C-C chemokine receptor type 3): listed by MetaLinksDB; metabolite binding; score 282
CCR4 (C-C chemokine receptor type 4): listed by MetaLinksDB; metabolite binding; score 282
CCR5 (C-C chemokine receptor type 5): listed by MetaLinksDB; metabolite binding; score 282
CCR9 (C-C chemokine receptor type 9): listed by MetaLinksDB; metabolite binding; score 282
CNR1 (Cannabinoid receptor 1): listed by MetaLinksDB; metabolite binding; score 282
CNR2 (Cannabinoid receptor 2): listed by MetaLinksDB; metabolite binding; score 282
CXCR4 (C-X-C chemokine receptor type 4): listed by MetaLinksDB; metabolite binding; score 282
CXCR6 (C-X-C chemokine receptor type 6): listed by MetaLinksDB; metabolite binding; score 282
DRD2 (Dopamine receptor D2): listed by MetaLinksDB; metabolite binding; score 282
DRD3 (Dopamine receptor D3): listed by MetaLinksDB; metabolite binding; score 282
DRD4 (Dopamine receptor D4): listed by MetaLinksDB; metabolite binding; score 282
DRD5 (Dopamine receptor D5): listed by MetaLinksDB; metabolite binding; score 282
EDNRA (Endothelin-1 receptor): listed by MetaLinksDB; metabolite binding; score 282
EDNRB (Endothelin receptor type B): listed by MetaLinksDB; metabolite binding; score 363
FFAR4 (Free fatty acid receptor 4): listed by MetaLinksDB; metabolite binding; score 282
GALR1 (Galanin receptor type 1): listed by MetaLinksDB; metabolite binding; score 282
GALR2 (Galanin receptor type 2): listed by MetaLinksDB; metabolite binding; score 282
GALR3 (Galanin receptor type 3): listed by MetaLinksDB; metabolite binding; score 282
GHSR (Growth hormone secretagogue receptor type 1): listed by MetaLinksDB; metabolite binding; score 282
GNRHR (Gonadotropin-releasing hormone receptor): listed by MetaLinksDB; metabolite binding; score 282
GPR119 (Glucose-dependent insulinotropic receptor): listed by MetaLinksDB; metabolite binding; score 282
GPR12 (G protein-coupled receptor 12): listed by MetaLinksDB; metabolite binding; score 282
GPR135 (G protein-coupled receptor 135): listed by MetaLinksDB; metabolite binding; score 282
GPR139 (Probable G protein-coupled receptor 139): listed by MetaLinksDB; metabolite binding; score 282
GPR142 (G protein-coupled receptor 142): listed by MetaLinksDB; metabolite binding; score 282
GPR148 (Probable G protein-coupled receptor 148): listed by MetaLinksDB; metabolite binding; score 282
GPR150 (Probable G protein-coupled receptor 150): listed by MetaLinksDB; metabolite binding; score 282
GPR151 (G protein-coupled receptor 151): listed by MetaLinksDB; metabolite binding; score 282
GPR173 (Probable G protein-coupled receptor 173): listed by MetaLinksDB; metabolite binding; score 282
GPR176 (G protein-coupled receptor 176): listed by MetaLinksDB; metabolite binding; score 282
GPR19 (Probable G protein-coupled receptor 19): listed by MetaLinksDB; metabolite binding; score 282
GPR22 (G protein-coupled receptor 22): listed by MetaLinksDB; metabolite binding; score 282
GPR26 (G protein-coupled receptor 26): listed by MetaLinksDB; metabolite binding; score 282
GPR27 (Probable G protein-coupled receptor 27): listed by MetaLinksDB; metabolite binding; score 282
GPR3 (G protein-coupled receptor 3): listed by MetaLinksDB; metabolite binding; score 282
GPR37 (Prosaposin receptor GPR37): listed by MetaLinksDB; metabolite binding; score 282
GPR37L1 (G protein-coupled receptor 37-like 1): listed by MetaLinksDB; metabolite binding; score 282
GPR39 (G protein-coupled receptor 39): listed by MetaLinksDB; metabolite binding; score 282
GPR45 (Probable G protein-coupled receptor 45): listed by MetaLinksDB; metabolite binding; score 282
GPR52 (G protein-coupled receptor 52): listed by MetaLinksDB; metabolite binding; score 282
GPR6 (G protein-coupled receptor 6): listed by MetaLinksDB; metabolite binding; score 282
GPR61 (G protein-coupled receptor 61): listed by MetaLinksDB; metabolite binding; score 282
GPR62 (G protein-coupled receptor 62): listed by MetaLinksDB; metabolite binding; score 282
GPR63 (Probable G protein-coupled receptor 63): listed by MetaLinksDB; metabolite binding; score 282
GPR65 (G protein-coupled receptor 65): listed by MetaLinksDB; metabolite binding; score 282
GPR78 (G protein-coupled receptor 78): listed by MetaLinksDB; metabolite binding; score 282
GPR83 (G protein-coupled receptor 83): listed by MetaLinksDB; metabolite binding; score 282
GPR84 (G protein-coupled receptor 84): listed by MetaLinksDB; metabolite binding; score 282
GPR85 (Probable G protein-coupled receptor 85): listed by MetaLinksDB; metabolite binding; score 282
GPR88 (G protein-coupled receptor 88): listed by MetaLinksDB; metabolite binding; score 282
GRPR (Gastrin-releasing peptide receptor): listed by MetaLinksDB; metabolite binding; score 282
HCRTR1 (Orexin/Hypocretin receptor type 1): listed by MetaLinksDB; metabolite binding; score 282
HCRTR2 (Orexin receptor type 2): listed by MetaLinksDB; metabolite binding; score 282
HRH2 (Histamine H2 receptor): listed by MetaLinksDB; metabolite binding; score 282
HRH3 (Histamine H3 receptor): listed by MetaLinksDB; metabolite binding; score 674
HRH4 (Histamine H4 receptor): listed by MetaLinksDB; metabolite binding; score 674
HTR1A (5-hydroxytryptamine receptor 1A): listed by MetaLinksDB; metabolite binding; score 282
HTR1B (5-hydroxytryptamine receptor 1B): listed by MetaLinksDB; metabolite binding; score 282
HTR1E (5-hydroxytryptamine receptor 1E): listed by MetaLinksDB; metabolite binding; score 282
HTR1F (5-hydroxytryptamine receptor 1F): listed by MetaLinksDB; metabolite binding; score 282
HTR2B (5-hydroxytryptamine receptor 2B): listed by MetaLinksDB; metabolite binding; score 282
HTR2C (5-hydroxytryptamine receptor 2C): listed by MetaLinksDB; metabolite binding; score 282
HTR4 (5-hydroxytryptamine receptor 4): listed by MetaLinksDB; metabolite binding; score 282
HTR5A (5-hydroxytryptamine receptor 5A): listed by MetaLinksDB; metabolite binding; score 282
HTR6 (5-hydroxytryptamine receptor 6): listed by MetaLinksDB; metabolite binding; score 282
HTR7 (5-hydroxytryptamine receptor 7): listed by MetaLinksDB; metabolite binding; score 282
KISS1R (KiSS-1 receptor): listed by MetaLinksDB; metabolite binding; score 282
LPAR1 (Lysophosphatidic acid receptor 1): listed by MetaLinksDB; metabolite binding; score 282
LPAR2 (Lysophosphatidic acid receptor 2): listed by MetaLinksDB; metabolite binding; score 282
LPAR3 (Lysophosphatidic acid receptor 3): listed by MetaLinksDB; metabolite binding; score 282
LTB4R (Leukotriene B4 receptor 1): listed by MetaLinksDB; metabolite binding; score 282
LTB4R2 (Leukotriene B4 receptor 2): listed by MetaLinksDB; metabolite binding; score 282
MC1R (Melanocyte-stimulating hormone receptor): listed by MetaLinksDB; metabolite binding; score 282
MC2R (Adrenocorticotropic hormone receptor): listed by MetaLinksDB; metabolite binding; score 282
MC3R (Melanocortin receptor 3): listed by MetaLinksDB; metabolite binding; score 282
MC4R (Melanocortin receptor 4): listed by MetaLinksDB; metabolite binding; score 282
MC5R (Melanocortin receptor 5): listed by MetaLinksDB; metabolite binding; score 282
MCHR1 (Melanin-concentrating hormone receptor 1): listed by MetaLinksDB; metabolite binding; score 282
MCHR2 (Melanin-concentrating hormone receptor 2): listed by MetaLinksDB; metabolite binding; score 282
MLNR (Motilin receptor): listed by MetaLinksDB; metabolite binding; score 282
NMBR (Neuromedin-B receptor): listed by MetaLinksDB; metabolite binding; score 282
NMUR1 (Neuromedin-U receptor 1): listed by MetaLinksDB; metabolite binding; score 282
NMUR2 (Neuromedin-U receptor 2): listed by MetaLinksDB; metabolite binding; score 282
NPBWR2 (Neuropeptides B/W receptor type 2): listed by MetaLinksDB; metabolite binding; score 282
NPFFR1 (Neuropeptide FF receptor 1): listed by MetaLinksDB; metabolite binding; score 282
NPFFR2 (Neuropeptide FF receptor 2): listed by MetaLinksDB; metabolite binding; score 282
NPSR1 (Neuropeptide S receptor): listed by MetaLinksDB; metabolite binding; score 282
NPY1R (Neuropeptide Y receptor type 1): listed by MetaLinksDB; metabolite binding; score 282
NPY2R (Neuropeptide Y receptor type 2): listed by MetaLinksDB; metabolite binding; score 282
NPY4R (Neuropeptide Y receptor type 4): listed by MetaLinksDB; metabolite binding; score 282
NPY5R (Neuropeptide Y receptor type 5): listed by MetaLinksDB; metabolite binding; score 282
NTSR1 (Neurotensin receptor type 1): listed by MetaLinksDB; metabolite binding; score 282
NTSR2 (Neurotensin receptor type 2): listed by MetaLinksDB; metabolite binding; score 282
OPN1LW (Long-wave-sensitive opsin 1): listed by MetaLinksDB; metabolite binding; score 282
OPN1SW (Short-wave-sensitive opsin 1): listed by MetaLinksDB; metabolite binding; score 282
OPN3 (Opsin-3): listed by MetaLinksDB; metabolite binding; score 282
OPN4 (Melanopsin): listed by MetaLinksDB; metabolite binding; score 282
OPN5 (Opsin-5): listed by MetaLinksDB; metabolite binding; score 282
OPRD1 (Delta-type opioid receptor): listed by MetaLinksDB; metabolite binding; score 372
OPRK1 (Kappa-type opioid receptor): listed by MetaLinksDB; metabolite binding; score 282
OPRL1 (Nociceptin receptor): listed by MetaLinksDB; metabolite binding; score 282
OPRM1 (Mu-type opioid receptor): listed by MetaLinksDB; metabolite binding; score 282
OXTR (Oxytocin receptor): listed by MetaLinksDB; metabolite binding; score 282
PRLHR (Prolactin-releasing peptide receptor): listed by MetaLinksDB; metabolite binding; score 282
PROKR1 (Prokineticin receptor 1): listed by MetaLinksDB; metabolite binding; score 282
PROKR2 (Prokineticin receptor 2): listed by MetaLinksDB; metabolite binding; score 282
PTGDR (Prostaglandin D2 receptor): listed by MetaLinksDB; metabolite binding; score 282
PTGER1 (Prostaglandin E2 receptor EP1 subtype): listed by MetaLinksDB; metabolite binding; score 282
PTGER2 (Prostaglandin E2 receptor EP2 subtype): listed by MetaLinksDB; metabolite binding; score 282
PTGER3 (Prostaglandin E2 receptor EP3 subtype): listed by MetaLinksDB; metabolite binding; score 282
PTGER4 (Prostaglandin E2 receptor EP4 subtype): listed by MetaLinksDB; metabolite binding; score 282
PTGFR (Prostaglandin F2-alpha receptor): listed by MetaLinksDB; metabolite binding; score 282
PTGIR (Prostacyclin receptor): listed by MetaLinksDB; metabolite binding; score 282
QRFPR (Pyroglutamylated RF-amide peptide receptor): listed by MetaLinksDB; metabolite binding; score 282
RHO (Rhodopsin): listed by MetaLinksDB; metabolite binding; score 282
RXFP3 (Relaxin-3 receptor 1): listed by MetaLinksDB; metabolite binding; score 282
RXFP4 (Relaxin-3 receptor 2): listed by MetaLinksDB; metabolite binding; score 282
SSTR1 (Somatostatin receptor type 1): listed by MetaLinksDB; metabolite binding; score 282
SSTR2 (Somatostatin receptor type 2): listed by MetaLinksDB; metabolite binding; score 282
SSTR4 (Somatostatin receptor type 4): listed by MetaLinksDB; metabolite binding; score 282
SSTR5 (Somatostatin receptor type 5): listed by MetaLinksDB; metabolite binding; score 282
TAAR1 (Trace amine-associated receptor 1): listed by MetaLinksDB; metabolite binding; score 282
TAAR2 (Trace amine-associated receptor 2): listed by MetaLinksDB; metabolite binding; score 282
TAAR5 (Trace amine-associated receptor 5): listed by MetaLinksDB; metabolite binding; score 282
TAAR6 (Trace amine-associated receptor 6): listed by MetaLinksDB; metabolite binding; score 282
TAAR8 (Trace amine-associated receptor 8): listed by MetaLinksDB; metabolite binding; score 282
TBXA2R (Thromboxane A2 receptor): listed by MetaLinksDB; metabolite binding; score 282
TRHR (Thyrotropin-releasing hormone receptor): listed by MetaLinksDB; metabolite binding; score 282
UTS2R (Urotensin-2 receptor): listed by MetaLinksDB; metabolite binding; score 282